Organism: Homo sapiens
Source: CellChatDB v2

Ligand -> receptor pairs (+ joins subunits):
- L1CAM -> ITGAV+ITGB3 (cell-cell contact; PMID 9396761)
- L1CAM -> ITGA4+ITGB7 (cell-cell contact; PMID 8557754)
- L1CAM -> L1CAM (cell-cell contact; PMID 18701456)

Ligand-side genes: L1CAM (Neural cell adhesion molecule L1)
Receptor genes: ITGA4 (Integrin alpha-4); ITGAV (Integrin alpha-V); ITGB3 (Integrin beta-3); ITGB7 (Integrin beta-7); L1CAM (Neural cell adhesion molecule L1)

Signalling family: L1CAM signalling